Organism: Homo sapiens
Source: CellPhoneDB v5

Ligand -> receptor pairs (+ joins subunits):
1. OSM -> LIFR+IL6ST (ligand-receptor)
2. OSM -> OSMR+IL6ST (ligand-receptor)

Ligand-side genes: OSM (Oncostatin-M)
Receptor genes: IL6ST (Interleukin-6 receptor subunit beta); LIFR (Leukemia inhibitory factor receptor); OSMR (Oncostatin-M-specific receptor subunit beta)

Signalling family: Signaling by Oncostatin-M precursor